Reaction: 1-Phosphatidyl-1D-myo-inositol 3-phosphate (Homo sapiens) + ATP = Phosphatidylinositol-3,5-bisphosphate (Homo sapiens) + H(+) + ADP
Mass and charge balanced.
Compounds:
- 1-Phosphatidyl-1D-myo-inositol 3-phosphate (Homo sapiens) (MNXM1103806; biggM:pail3p_hs), C11H15O16P2*2, charge -3, SMILES [*]C(=O)OC[C@H](COP(=O)([O-])O[C@@H]1[C@H](O)[C@H](OP(=O)([O-])[O-])[C@@H](O)[C@H](O)[C@H]1O)OC([*])=O
- ATP (MNXM3; chebi:30616), C10H12N5O13P3, charge -4, SMILES NC1=NC=NC2=C1N=CN2[C@@H]1O[C@H](COP(=O)([O-])OP(=O)([O-])OP(=O)([O-])[O-])[C@@H](O)[C@H]1O
- Phosphatidylinositol-3,5-bisphosphate (Homo sapiens) (MNXM1104211; biggM:pail35p_hs), C11H14O19P3*2, charge -5, SMILES [*]C(=O)OC[C@H](COP(=O)([O-])O[C@@H]1[C@H](O)[C@H](OP(=O)([O-])[O-])[C@@H](O)[C@H](OP(=O)([O-])[O-])[C@H]1O)OC([*])=O
- H(+) (MNXM1; mnx:PROTON), H, charge 1, SMILES [H+]
- ADP (MNXM40333; chebi:456216), C10H12N5O10P2, charge -3, SMILES NC1=NC=NC2=C1N=CN2[C@@H]1O[C@H](COP(=O)([O-])OP(=O)([O-])[O-])[C@@H](O)[C@H]1O

The same reaction in each source database:
- BiGG: ADP C10H12N5O10P2 + H+ + Phosphatidylinositol-3,5-bisphosphate (Homo sapiens) = ATP C10H12N5O13P3 + 1-Phosphatidyl-1D-myo-inositol 3-phosphate (Homo sapiens)

Names: Phosphatidylinositol 3-phosphate 5-kinase; 1-Phosphatidylinositol-4-Phosphate 5-Kinase

Source identifiers: BiGG PI3P5K, BiGG RE2974N_1
MetaNetX MNXR189801
